pathway: Valine, leucine and isoleucine biosynthesis

ModelSEED model template for archaea, version 6. Each reaction is followed by the functional roles that bring it into a model.

NADH + CO2 + 2-Oxobutyrate <=> NAD + D-erythro-3-Methylmalate (rxn00735; conditional)
  requires: 3-isopropylmalate dehydrogenase (EC 1.1.1.85)
H2O + Citraconate <=> D-erythro-3-Methylmalate (rxn02751; conditional)
H2O + Acetyl-CoA + 3-Methyl-2-oxobutanoate => CoA + H+ + 2-Isopropylmalate (rxn00902; conditional)
  requires: 2-isopropylmalate synthase (EC 2.3.3.13)
H2O + Pyruvate + Acetyl-CoA => CoA + H+ + D-Citramalate (rxn05109; conditional)
  requires: (R)-citramalate synthase (EC 2.3.1.182)
D-Citramalate <=> H2O + Citraconate (rxn02749; conditional)
Pyruvate + L-Valine <=> L-Alanine + 3-Methyl-2-oxobutanoate (rxn00904; conditional)
  requires: Valine--pyruvate aminotransferase (EC 2.6.1.66)
H2O + NAD + L-Isoleucine <=> NADH + NH3 + H+ + 3MOP (rxn01573; conditional)
  requires: Branched-chain amino acid dehydrogenase [deaminating] (EC 1.4.1.9)(EC 1.4.1.23)
2-Isopropylmalate <=> H2O + 2-Isopropylmaleate (rxn02789; conditional)
  requires: 3-isopropylmalate dehydratase small subunit (EC 4.2.1.33) OR 3-isopropylmalate dehydratase large subunit (EC 4.2.1.33) OR 3-isopropylmalate dehydratase (EC 4.2.1.33)
3-Isopropylmalate <=> H2O + 2-Isopropylmaleate (rxn02811; conditional)
  requires: 3-isopropylmalate dehydratase small subunit (EC 4.2.1.33) AND 3-isopropylmalate dehydratase (EC 4.2.1.33) AND 3-isopropylmalate dehydratase large subunit (EC 4.2.1.33)
NAD + 3-Isopropylmalate <=> NADH + H+ + 2-isopropyl-3-oxosuccinate (rxn03062; conditional)
  requires: 3-isopropylmalate dehydrogenase (EC 1.1.1.85)
H+ + 2-isopropyl-3-oxosuccinate => CO2 + 4MOP (rxn01208; spontaneous)
NADP + 2,3-Dihydroxy-isovalerate <=> NADPH + H+ + 2-Oxo-3-hydroxyisovalerate (rxn03068; conditional)
  requires: Ketol-acid reductoisomerase (EC 1.1.1.86) OR Ketol-acid reductoisomerase (NADP(+)) (EC 1.1.1.86) OR Ketol-acid reductoisomerase (NAD(+)) (EC 1.1.1.382) OR Ketol-acid reductoisomerase (NAD(P)(+)) (EC 1.1.1.383)
NADP + 2,3-Dihydroxy-3-methylvalerate <=> NADPH + H+ + (R)-3-Hydroxy-3-methyl-2-oxopentanoate (rxn03435; conditional)
  requires: Ketol-acid reductoisomerase (EC 1.1.1.86) OR Ketol-acid reductoisomerase (NADP(+)) (EC 1.1.1.86) OR Ketol-acid reductoisomerase (NAD(P)(+)) (EC 1.1.1.383)
2-Aceto-2-hydroxybutanoate <=> (R)-3-Hydroxy-3-methyl-2-oxopentanoate (rxn03436; conditional)
  requires: Ketol-acid reductoisomerase (EC 1.1.1.86) OR Ketol-acid reductoisomerase (NADP(+)) (EC 1.1.1.86) OR Ketol-acid reductoisomerase (NAD(P)(+)) (EC 1.1.1.383)
2,3-Dihydroxy-3-methylvalerate => H2O + 3MOP (rxn03437; conditional)
  requires: Dihydroxy-acid dehydratase (EC 4.2.1.9)
Pyruvate + H+ + 2-Oxobutyrate => CO2 + 2-Aceto-2-hydroxybutanoate (rxn08043; conditional)
  requires: acetolactate synthase (EC 2.2.1.6) AND Acetolactate synthase large subunit (EC 2.2.1.6) AND Acetolactate synthase, catabolic (EC 2.2.1.6) AND Acetolactate synthase small subunit (EC 2.2.1.6)
2 Pyruvate + H+ => CO2 + (S)-2-Acetolactate (rxn15021; conditional)
  requires: Acetolactate synthase, catabolic (EC 2.2.1.6) AND Acetolactate synthase large subunit (EC 2.2.1.6) AND Acetolactate synthase small subunit (EC 2.2.1.6)
(R)-2,3-Dihydroxy-3-methylbutanoate => H2O + 3-Methyl-2-oxobutanoate (rxn15467; conditional)
  requires: Dihydroxy-acid dehydratase (EC 4.2.1.9)